Organism: Brucella anthropi (strain ATCC 49188 / DSM 6882 / CCUG 24695 / JCM 21032 / LMG 3331 / NBRC 15819 / NCTC 12168 / Alc 37) (Ochrobactrum anthropi)

Sub-pathway: AMP from ADP
Step 1 of 1: Adenylate kinase, gene adk (Oant_1977), UniProt A6X0D9, EC 2.7.4.3
  AMP + ATP = 2 ADP [RHEA:12973]
  Location: Cytoplasm
  Evidence for the pathway: by sequence model

Sub-pathway: AMP from adenine
Step 1 of 1: Adenine phosphoribosyltransferase, gene apt (Oant_1626), UniProt A6WZD8, EC 2.4.2.7
  AMP + diphosphate = 5-phospho-alpha-D-ribose 1-diphosphate + adenine [RHEA:16609]
  Location: Cytoplasm
  Function: Catalyzes a salvage reaction resulting in the formation of AMP, that is energically less costly than de novo synthesis.
  Evidence for the pathway: by sequence model

Pathway: AMP biosynthesis via salvage pathway (purine metabolism) in Brucella anthropi (strain ATCC 49188 / DSM 6882 / CCUG 24695 / JCM 21032 / LMG 3331 / NBRC 15819 / NCTC 12168 / Alc 37) (Ochrobactrum anthropi).
